# Xinmoviridae RNA-directed RNA polymerase
KEGG ortholog K26726
Symbol: RdRp
